TTC6 (Homo sapiens): relations recorded in Comparative Toxicogenomics Database
This database curates links between chemicals and genes. Its gene-to-gene pairs are inferred by rule, often only because both genes are linked to the same chemical, so the cited papers may not show a direct effect.

TTC6 is affected by CGP 52608 [PMID 28238834]; aflatoxin B1 [PMID 27153756]; benzo[a]pyrene [PMID 32234424]; benzo[e]pyrene [PMID 30157460]; copper(II) sulfate [PMID 19549813]; leflunomide [PMID 28988120]; methapyrilene [PMID 30157460]; nickel atom [PMID 24768652, 25583101]; tris(2-butoxyethyl) phosphate [PMID 29024780]; urethane [PMID 28818685].
TTC6 is in a complex with RORA.